Regulon: LiuQ regulon
Organism: Methylibium petroleiphilum PM1
Source: RegPrecise 3
Regulator type: Transcription factor
Regulation mode: repressor
Size: 6 genes in 2 operons
Method: comparative genomics reconstruction; positions are relative to the first gene's start codon
Biological process: Branched-chain amino acid degradation
Regulator family: TetR
Regulator locus tag: Mpe_A3361
Regulog: LiuQ - Comamonadaceae

Regulated operons:
- liuQ. Sites: ATGAGTTTCACTCAA at -176 (score 5.1); TTGAGCTTTACTCAA at -75 (score 5.4). Genes: liuQ (Mpe_A3361): Predicted transcriptional regulator LiuQ of leucine degradation pathway, TetR family.
- liuA-liuB-liuC-Mpe_A3357-liuD. Sites: TTGAGTAAAGCTCAA at -114 (score 5.4); TTGAGTGAAACTCAT at -13 (score 5.1). Genes: liuA (Mpe_A3360): Isovaleryl-CoA dehydrogenase (EC 1.3.99.10); Acyl-CoA dehydrogenase, short-chain specific (EC 1.3.99.2); liuB (Mpe_A3359): Methylcrotonyl-CoA carboxylase carboxyl transferase subunit (EC 6.4.1.4); liuC (Mpe_A3358): Methylglutaconyl-CoA hydratase (EC 4.2.1.18); Mpe_A3357: Probable transmembrane protein; liuD (Mpe_A3356): Methylcrotonyl-CoA carboxylase biotin-containing subunit (EC 6.4.1.4).
